Benzoate degradation in Methanosarcina acetivorans C2A
Subsystem of OptFlux repository model iVS941, a genome-scale metabolic model of Methanosarcina acetivorans C2A. It holds 1 reaction and 5 genes.
The model file names no subsystems; reactions are grouped by the subsystem or pathway that their identifiers have in BiGG, VMH, KEGG or MetaCyc, so a group may be only a fragment of its pathway.

1. 4 Carboxymuconolactone carboxy lyase
   2 Carboxy 2 5 dihydro 5 oxofuran 2 acetate <=> 2 Oxo 2 3 dihydrofuran 5 acetate + CO2  (cytosol)
   Genes: MA_RS02150 [MA0409] or MA_RS10710 [MA2059] or MA_RS20590 [MA3946] or MA_RS20620 [MA3953] or MA_RS21250 [MA4072]

Genes: MA_RS02150, MA_RS10710, MA_RS20590, MA_RS20620, MA_RS21250